Organism: Chlamydia muridarum (strain MoPn / Nigg)

Sub-pathway: menaquinol from 1,4-dihydroxy-2-naphthoate
Step 2 of 2: Demethylmenaquinone methyltransferase, gene menG (TC_0712), UniProt Q9PJW4, EC 2.1.1.163
  a 2-demethylmenaquinol + S-adenosyl-L-methionine = a menaquinol + S-adenosyl-L-homocysteine + H(+) [RHEA:42640]
  Evidence for the pathway: by sequence model

Pathway: menaquinone biosynthesis (quinol/quinone metabolism) in Chlamydia muridarum (strain MoPn / Nigg).
